A biochemical reaction

[Equation]
trans-Aconitate <=> cis-Aconitate

[Compounds]
* cis-Aconitate (C00417, C6H6O6)
* trans-Aconitate (C02341, C6H6O6)

[Substrate-product pairs]
* cis-Aconitate / trans-Aconitate (RC00668)

[Pathways]
* C5-Branched dibasic acid metabolism (map00660)
* Metabolic pathways (map01100)

This reaction is trans-aconitate delta2-delta3-isomerase.
KEGG reaction R02244

[Enzymes]
* aconitate Delta-isomerase (EC 5.3.3.7)

[Orthologs]
* aconitate Delta-isomerase (ADI1, K22002)
* aconitate Delta-isomerase (ais, K22003)

[Comment]
* delta2-delta3-allylic rearrangement, not cis-trans interconversion

[Cross-references]
* RHEA: 17268
